Class: G protein-coupled receptor

Ligands:
Approved drug: chlorhexidine (agonist; human; PMID 28333344)
Approved drug: phenylbutazone (agonist; human; PMID 36929150)
Approved drug: yohimbine (agonist; human; PMID 28333344)

Target: TAS2R2
Family: Taste 2 receptors
Genes: human TAS2R2